Pathway figure: Chromosomal Instability in Chronic Myeloid Leukemia: Mechanistic Insights and Effects
Paper: Chromosomal Instability in Chronic Myeloid Leukemia: Mechanistic Insights and Effects. Jayastu Senapati, et al. Cancers (Basel). 2022 May;14(10):2533. PMC9140097, F1
Possible Homo sapiens genes, matched automatically to the figure's text: BCR, AN, SSB, GC

Caption: Mechanisms and effect of chromosomal instability in CML. The BCR::ABL fusion oncoprotein leads to a state of genomic instability, along with multiple metabolic changes in the cells, leading to increased production of reactive oxygen species (ROS). There is an increased sensitivity to ROS in the cellular microenvironment in view of defective assessment of genetic stress and aberrations, and a skewed DNA damage response towards error-prone repair pathways such as NHEJ and alternate NHEJ. These ultimately lead to multiple chromosomal changes, such as point mutations in the DNA affecting the genetic and epigenetic pathways alike. Additional chromosomal abnormalities, not limited to the changes in the above figure, are a fallout of these pathological processes which further destabilize the genome. These intertwined steps promote leukemogenesis through proliferation advantage, inhibition of apoptosis, and differentiation block, which results in CML developing more TKI resistance and progression to the advanced phases. G—guanine; A—adenine; T—thymine; C—cytosine; O—oxygen radical; HRR—homologous recombination repair; NHEJ—non homologous end joining; alt NHEJ—alternate pathway of NHEJ; SSA—single-strand annealing; MMR—mismatch repair; NER—nucleotide excision repair; DNA DSB—DNA double-strand breaks; and SSB—single-strand breaks.
